Influenza A Virus Inhibits Alveolar Fluid Clearance in BALB/c Mice
Influenza A Virus Inhibits Alveolar Fluid Clearance in BALB/c Mice. Kendra E. Wolk, et al. Am J Respir Crit Care Med. 2008 Nov 1;178(9):969-976. PMC2577730, F6

Proposed mechanism for inhibition of alveolar fluid clearance (AFC) after influenza A virus (IAV) infection of BALB/c mice. IAV infection results in increased release of the 5′-nucleotides, UTP and ATP, into the ALF. The UTP metabolite, UDP, activates P2Y6-subtype purinergic receptors, resulting in inhibition of amiloride-sensitive epithelial Na+ channels (ENaC) and reduced active Na+ absorption. Concurrently, released ATP is metabolized by 5′ ectonucleotidases to adenosine, which activates A1-subtype adenosine receptors (A1-AR) and thereby stimulates bronchoalveolar epithelial Cl− secretion via the CFTR. Together, reduced Na+ absorption and increased Cl− secretion result in severe impairment of AFC. Points of action of pharmacologic inhibitors used in the current study are also indicated: A77–1726 inhibits de novo pyrimidine synthesis; fluoxetine and ROCKi block opening of volume-regulated ion channels, which are the proposed release pathway for UTP; apyrase and UDP-glucose pyrophosphorylase (UDP-G-PP) prevent formation of UDP from UTP (by promoting formation of UMP and UDP-glucose from UTP, respectively); suramin and XAMR-0721 are P2Y purinergic receptor antagonists; amiloride inhibits ENaC activity; metADO inhibits 5′ ectonucleotidase–mediated hydrolysis of ATP to adenosine; 8-SPT and DCPCX are A1-adenosine receptor antagonists; CFTRinh-172 and glibenclamide are CFTR Cl− channel blockers.

Automatic matches of the figure's words to Mus musculus gene names (unchecked): Cftr, Ina, ci
